Gut microbiota interacts with the mammalian epigenome by generating epigenetic substrates or acting as regulators for chromatin-modifying enzymes
Implications of gut microbiota-mediated epigenetic modifications in intestinal diseases. Qihong Zhang, et al. Gut Microbes. 2025 Jun 4;17(1). PMC12143691, F1

The gut microbiota interacts with the mammalian epigenome by generating epigenetic substrates or acting as regulators for chromatin-modifying enzymes. a, DNA methylation and histone methylation. DNA methylation is generally linked with repression of transcription initiation at promoters. Folate produced from Lactobacillus, bifidobacterium can synthesize methyl group donor S-adenosylmethionine (SAM) by the folate and methionine cycles to DNA/histone (a) methylation and N6-methyladenosine (m6A) (f). b, histone acetylation. Extracellular short-chain fatty acids (SCFAs) enter colon cells via monocarboxylate transporters (MCTs) and sodium-dependent monocarboxylate transporters (SMCTs). SCFAs can influence acetylation, deacetylation and crotonylation (f) of histone via inhibiting the activity of histone deacetylases (HDACs). Acetyl-CoA and acyl-CoA derived from SCFAs metabolism can be utilized for histone acetylation. c, non-coding RNAs. Gut microbiota can influence the expression of non-coding RNAs, in turn, alterations of non-coding RNAs can also impact the abundance of gut microbiota. d, histone lactylation. Lactate is transported across the plasma membrane by monocarboxylate transporters (MCTs). Acetyl-CoA synthetase 2 (ACCS2) and lysine acetyltransferase 2A (KAT2A) function as lactyl-CoA synthetase and lactyltransferase, whereas HDACs or SIRT function as erasers. e, histone crotonylation. Butyrate and crotonate are metabolized into crotonyl-CoA by butyryl-CoA dehydrogenase (BCDH) and ACCS2, respectively, which promotes lysine crotonylation (kcr) of histone. f, m6A. Butyrate enters the tricarboxylic acid (TCA) cycle to produce the intermediate α-KG, which contributes to RNA demethylation. Bile acids and vitamin B12 can influence the expression of the alkb dioxygenase family. Additionally, gut microbiota can regulate FTO expression through the AMPK/SIRT1 signaling pathway. AMP-activated protein kinase, AMPK; CBP, CREB-binding protein; DNMT, DNA methyltransferase; FTO, obesity-associated protein; HAT, histone acetyltransferase; HDM, histone demethylases; HDAC, histone deacetylase; HMT, histone methyltransferases; METTL3/14, methyltransferase like 3/14; SAM, S-adenosylmethionine; SIRT, sirtuin; TET, ten-eleven translocation; WTAP, wilms tumor 1 associated protein

Text mining of the figure suggests these Homo sapiens genes: KAT2A, METTL3, ALKBH5, WTAP, METTL14, FTO
